MOCS2
Organism: Homo sapiens
Identifier: O96007
Protein name: Molybdopterin synthase catalytic subunit

Regulation collected from pathway and interaction resources:
ESR1 (Estrogen receptor) regulates transcription of MOCS2 [HTRIdb; PMID 18414489]
Binding partners, no direction known: ABCF3 [HPRD, SPIKE; PMID 16169070]; MOCS2 [HINT, IntAct; PMID 12732628, 16021469]; MOCS2 [HINT, IntAct; PMID 12732628, 16021469]; RPL9P7 [HPRD, SPIKE; PMID 16169070]

Intercellular roles and location: intracellular